mannosylglucosylglycerate biosynthesis II

2 reactions in ModelSEED biochemistry, ordered through shared intermediates.

1. ADP-glucose:D-glycerate 2-alpha-D-glucosyltransferase (rxn16508): Glycerate + ADPglucose <=> ADP + H+ + 2-O-(alpha-D-Glucopyranosyl)-D-glycerate. EC 2.4.1.268; dG'0 -1.1 +/- 0.7 kcal/mol (eQuilibrator)
2. mannosylglucosylglycerate synthase (rxn22341): GDP-mannose + 2-O-(alpha-D-Glucopyranosyl)-D-glycerate <=> GDP + H+ + 2-[2-O-(alpha-D-mannopyranosyl)-alpha-D-glucopyranosyl]-D-glycerate

Classes: Mannosylglucosylglycerate Biosynthesis; Organic Solute Biosynthesis; Metabolic Regulator Biosynthesis

Contains: glucosylglycerate biosynthesis II